Lysine degradation

ModelSEED model template for mycobacteria. Each reaction is followed by the functional roles that bring it into a model.

H2O + NADP + Lysopine <=> NADPH + Pyruvate + L-Lysine + H+ (rxn00314; conditional)
H2O + O2 + L-Lysine <=> NH3 + H2O2 + 2-Oxo-6-aminocaproate (rxn00310; conditional)
  requires: L-lysine oxidase (EC 1.4.3.14)
H2O + 2-Oxo-6-acetamidocaproate <=> Acetate + 2-Oxo-6-aminocaproate (rxn02915; conditional)
H2O + N6-Acetyl-L-lysine <=> Acetate + L-Lysine (rxn00318; conditional)
NADPH + O2 + L-Lysine <=> H2O + NADP + N6-Hydroxy-L-lysine (rxn00311; conditional)
Acetyl-CoA + N6-Hydroxy-L-lysine <=> CoA + N6-Acetyl-N6-hydroxylysine (rxn02266; conditional)
H2O + NAD + Saccharopine <=> NADH + 2-Oxoglutarate + L-Lysine + H+ (rxn00510; conditional)
  requires: Saccharopine dehydrogenase [NAD+, L-lysine-forming] (EC 1.5.1.7)
O2 + L-Lysine => H2O + CO2 + 5-Aminopentanamide (rxn00312; conditional)
  requires: Lysine 2-monooxygenase (EC 1.13.12.2)
H2O + 5-Aminopentanamide => NH3 + 5-Aminopentanoate (rxn01630; conditional)
  requires: 5-aminopentanamidase (EC 3.5.1.30)
2-Oxoglutarate + 5-Aminopentanoate <=> L-Glutamate + 5-Oxopentanoate (rxn01631; conditional)
H2O + NAD + 5-Oxopentanoate => NADH + 2 H+ + Glutarate (rxn01729; conditional)
  requires: Glutarate-semialdehyde dehydrogenase (EC 1.2.1.20)
ATP + CoA + Glutarate <=> ADP + Phosphate + Glutaryl-CoA (rxn01730; conditional)
  requires: glutarate---CoA ligase (EC 6.2.1.6)
H2O + NADP + Saccharopine <=> NADPH + 2-Oxoglutarate + L-Lysine + H+ (rxn00511; conditional)
  requires: Lysine ketoglutarate reductase (EC 1.5.1.8) (LOR) (LKR)
Acetyl-CoA + L-Lysine <=> CoA + H+ + N6-Acetyl-L-lysine (rxn00316; conditional)
2-Oxoglutarate + N6-Acetyl-L-lysine <=> L-Glutamate + 2-Oxo-6-acetamidocaproate (rxn02830; conditional)
  requires: N6-acetyl-beta-lysine transaminase (EC 2.6.1.65)
NADH + CO2 + H+ + 5-Acetamidopentanoate <=> H2O + NAD + 2-Oxo-6-acetamidocaproate (rxn02893; gapfilling)
H2O + 5-Acetamidopentanoate <=> Acetate + 5-Aminopentanoate (rxn01632; conditional)
NAD + (S)-3-Hydroxybutyryl-CoA <=> NADH + H+ + Acetoacetyl-CoA (rxn01451; conditional)
  requires: (Enoyl-CoA hydratase [isoleucine degradation] (EC 4.2.1.17) AND 3-hydroxyacyl-CoA dehydrogenase (EC 1.1.1.35)) OR 3-hydroxyacyl-CoA dehydrogenase (EC 1.1.1.35)
Butyryl-CoA + Acetoacetate <=> Butyrate + Acetoacetyl-CoA (rxn00994; conditional)
  requires: Butyrate-acetoacetate CoA-transferase subunit A (EC 2.8.3.9) OR Butyrate-acetoacetate CoA-transferase subunit B (EC 2.8.3.9)
H2O + NAD + Saccharopine <=> NADH + L-Glutamate + H+ + Allysine (rxn01662; conditional)
  requires: Saccharopine dehydrogenase (EC 1.5.1.9) OR saccharopine dehydrogenase (NAD+, L-glutamate-forming) (EC 1.5.1.9)
H2O + NAD + Allysine => NADH + 2 H+ + L-2-Aminoadipate (rxn02226; conditional)
  requires: L-aminoadipate-semialdehyde dehydrogenase small subunit (EC 1.2.1.31) OR L-aminoadipate-semialdehyde dehydrogenase large subunit (EC 1.2.1.31) OR L-aminoadipate-semialdehyde dehydrogenase (EC 1.2.1.31)
2-Oxoglutarate + L-2-Aminoadipate <=> L-Glutamate + 2-Oxoadipate (rxn01423; conditional)
  requires: Alpha-aminoadipate aminotransferase (EC 2.6.1.39)
H2O + NADP + Saccharopine <=> NADPH + L-Glutamate + H+ + Allysine (rxn01663; conditional)
  requires: Saccharopine dehydrogenase [NADP , L-glutamate-forming] (EC 1.5.1.10) OR saccharopine dehydrogenase (NADP+, L-glutamate-forming) (EC 1.5.1.10)
H2O + NADP + Allysine => NADPH + 2 H+ + L-2-Aminoadipate (rxn02227; conditional)
  requires: L-aminoadipate-semialdehyde dehydrogenase small subunit (EC 1.2.1.31) OR L-aminoadipate-semialdehyde dehydrogenase large subunit (EC 1.2.1.31) OR L-aminoadipate-semialdehyde dehydrogenase (EC 1.2.1.31)
L-3-Aminobutyryl-CoA <=> NH3 + Crotonyl-CoA (rxn02170; conditional)
NADH + H+ + Crotonyl-CoA => NAD + Butyryl-CoA (rxn00868; conditional)
  requires: Acyl-CoA dehydrogenase, short-chain specific (EC 1.3.99.2) OR Butyryl-CoA dehydrogenase (EC 1.3.99.2)
H2O + NAD + 4-Trimethylammoniobutanal <=> NADH + 2 H+ + gamma-butyrobetaine (rxn02350; conditional)
Glycine + 4-Trimethylammoniobutanal <=> 3-Hydroxy-N6,N6,N6-trimethyl-L-lysine (rxn02351; conditional)
GTP + 5-Hydroxylysine <=> GDP + 5-Phosphonooxy-L-lysine (rxn02422; conditional)
S-Adenosyl-L-methionine + Protein lysine <=> S-Adenosyl-homocysteine + H+ + Protein N6-methyl-L-lysine (rxn06515; conditional)
S-Adenosyl-L-methionine + Protein N6-methyl-L-lysine <=> S-Adenosyl-homocysteine + H+ + Protein N6,N6-dimethyl-L-lysine (rxn06804; conditional)
S-Adenosyl-L-methionine + Protein N6,N6-dimethyl-L-lysine <=> S-Adenosyl-homocysteine + H+ + Protein N6,N6,N6-trimethyl-L-lysine (rxn06805; conditional)
L-Lysine <=> D-Lysine (rxn00320; conditional)
  requires: arginine racemase (EC 5.1.1.9)
D-Lysine <=> 2,5-Diaminohexanoate (rxn02045; conditional)
H2O + NAD + 2,5-Diaminohexanoate <=> NADH + NH3 + H+ + 2-Amino-5-oxohexanoate (rxn03204; conditional)
H2O + NADP + 2,5-Diaminohexanoate <=> NADPH + NH3 + H+ + 2-Amino-5-oxohexanoate (rxn03205; conditional)
L-Lysine <=> L-beta-Lysine (rxn00321; conditional)
  requires: Lysine 2,3-aminomutase (EC 5.4.3.2)
L-beta-Lysine <=> (3S,5S)-3,5-Diaminocaproate (rxn02344; conditional)
  requires: L-beta-lysine 5,6-aminomutase beta subunit (EC 5.4.3.3) OR L-beta-lysine 5,6-aminomutase alpha subunit (EC 5.4.3.3)
H2O + NAD + (3S,5S)-3,5-Diaminocaproate <=> NADH + NH3 + H+ + (S)-5-Amino-3-oxohexanoate (rxn02403; conditional)
L-Lysine + H+ => CO2 + Cadaverine (rxn00322; conditional)
  requires: Arginine decarboxylase (EC 4.1.1.19) OR Lysine decarboxylase, inducible (EC 4.1.1.18) OR Lysine decarboxylase 2, constitutive (EC 4.1.1.18)
L-Lysine + Acetylphosphate <=> Phosphate + H+ + N6-Acetyl-L-lysine (rxn01186; conditional)
O2 + L-Pipecolate => H2O2 + H+ + delta1-Piperideine-6-L-carboxylate (rxn01580; conditional)
  requires: L-pipecolate oxidase (1.5.3.7)
FAD + L-Pipecolate <=> H+ + delta1-Piperideine-6-L-carboxylate + FADH2 (rxn01581; conditional)
  requires: L-pipecolate dehydrogenase (EC 1.5.99.3)
O2 + 2-Oxoglutarate + N6,N6,N6-Trimethyl-L-lysine <=> CO2 + Succinate + 3-Hydroxy-N6,N6,N6-trimethyl-L-lysine (rxn02469; conditional)
  requires: trimethyllysine dioxygenase (EC 1.14.11.8)
D-Lysine + 2-Oxo acid <=> 2-Oxo-6-aminocaproate + D-Amino acid (rxn11968; conditional)
  requires: D-amino-acid transaminase (EC 2.6.1.21)
NADPH + H+ + Crotonyl-CoA => NADP + Butyryl-CoA (rxn16586; gapfilling)